ALDOA
Organism: Homo sapiens

Complexes listed under this subunit:
ALDOA x4 [PDB; PDB:6xmm, PDB:6xmo, PDB:6xmh, PDB:6xml, PDB:5ky6]
HT_DM_Cluster367: ALDOA, ALDOB, ALDOC, SWT1 [Compleat; PMID 22036573]
HT_DM_Cluster294: ALDOA, ALDOB, ALDOC, ATG14 [Compleat; PMID 22036573]